3-Ketopimeloyl-[acp] methyl ester (cpd31066) in ModelSEED biochemistry

formula C8H11O4RS, charge 0, mass 0.0; SMILES *SC(=O)CC(=O)CCCC(=O)OC

Synonyms: 3-Ketopimeloyl-[acyl-carrier protein] methyl ester

KEGG C20376

Formed in:
- Malonyl-acyl-carrierprotein- + Glutaryl-[acp] methyl ester <=> CO2 + ACP + 3-Ketopimeloyl-[acp] methyl ester (rxn40018)
Consumed in:
- NADPH + H+ + 3-Ketopimeloyl-[acp] methyl ester <=> NADP + 3-Hydroxypimeloyl-[acp] methyl ester (rxn40019)